Subunit: EIF3B
Organism: Homo sapiens

Complexes listed under this subunit:
1. EIF3J, EIF3B [PDB; PDB:2krb]
2. EIF3B, EIF3I, EIF3A [PDB; PDB:6ybt]
3. PRT1-RGP1 complex: EIF3B, RGP1 [CORUM; PMID 9694884]
4. EIF3 complex (EIF3B, EIF3G, EIF3I): EIF3G, EIF3B, EIF3I [CORUM, Compleat; PMID 14688252]
5. EIF3 complex (EIF3B, EIF3J, EIF3I): EIF3J, EIF3B, EIF3I [CORUM, Compleat; PMID 14688252]
6. eIF3: EIF3CL, CLUH, EIF3G, EIF3J, EIF3B, EIF3I, SAFB2, EIF3A, SAFB, EIF3C, SLTM [Compleat; PMID 10358023]
7. EIF3 core complex (EIF3A, EIF3B, EIF3G, EIF3I): EIF3G, EIF3B, EIF3I, EIF3A [CORUM, Compleat; PMID 14688252]
8. multi-eIF complex: EIF3CL, EIF1B, EIF2S1, EIF2S2, EIF2S3, EIF1, EIF5, EIF3B, EIF3I, EIF3C [Compleat; PMID 11018020]
9. EIF3 complex (EIF3A, EIF3B, EIF3G, EIF3I, EIF3C): EIF3G, EIF3B, EIF3I, EIF3A, EIF3C [CORUM, Compleat; PMID 14688252]
10. EIF3 complex (EIF3A, EIF3B, EIF3G, EIF3I, EIF3J): EIF3G, EIF3J, EIF3B, EIF3I, EIF3A [CORUM, Compleat; PMID 14688252]
11. HT_DM_Cluster24: EIF3CL, EIF3F, EIF3D, EIF3H, EIF3G, EIF3B, EIF3E, EIF3A, EIF3M, EIF3C, EIF3K, EIF3L [Compleat; PMID 22036573]
12. EIF3_complex: EIF3F, EIF3D, EIF3H, EIF3G, EIF3J, EIF3B, EIF3E, EIF3I, EIF3A, EIF3M, EIF3C, EIF3K, EIF3L [CORUM, Compleat, ComplexPortal, SIGNOR; PMID 17322308, 14755292, 16920360]
13. eukaryotic translation initiation factor 3 complex: EIF3F, EIF3D, EIF3H, EIF3G, EIF3J, EIF3B, EIF3E, EIF3I, EIF3A, EIF3M, COPS5, EIF3C, EIF3K, EIF3L [Compleat; PMID 10504338, 17322308, 9341143]
14. eIF3 complex (EIF3S6, EIF3S5, EIF3S4, EIF3S3, EIF3S6IP, EIF3S2, EIF3S9, EIF3S12,  EIF3S10, EIF3S8,  EIF3S1, EIF3S7): EIF3F, EIF3D, EIF3H, EIF3G, EIF3J, EIF3B, EIF3E, EIF3I, EIF3A, EIF3C, EIF3K, EIF3L [CORUM, Compleat; PMID 14519125]